Reaction: H2O + N-Formyl-Nle-Gly-NH2 <-> Formate + Nle-Gly-NH2 (SABIO-RK)
MetaNetX Reaction: MNXR131982

Arabidopsis thaliana: peptide deformylase (EC 3.5.1.88), PDF1B (Q9FUZ2). Source: Distinctive features of the two classes of eukaryotic peptide deformylases (PMID 11733990).
  N-Formyl-Nle-Gly-NH2 + H2O => Nle-Gly-NH2 + Formate; cofactor Ni2+; rate law Michaelis-Menten; recombinant; pH 7.5, 37 °C; Km(N-Formyl-Nle-Gly-NH2) 0.0043 ± 0.0016 M, kcat 13 ± 3 s^-1
Arabidopsis thaliana: peptide deformylase (EC 3.5.1.88), PDF1A (Q9FV53). Source: Distinctive features of the two classes of eukaryotic peptide deformylases (PMID 11733990).
  N-Formyl-Nle-Gly-NH2 + H2O => Nle-Gly-NH2 + Formate; cofactor Zn2+; rate law Michaelis-Menten; recombinant; pH 7.5, 37 °C; Km(N-Formyl-Nle-Gly-NH2) 0.0029 ± 0.0007 M, kcat 1.4 ± 0.2 s^-1